RHEA:15977: hydroxymandelonitrile lyase

Enzyme classification: EC 4.1.2.11, hydroxymandelonitrile lyase
Equation: (S)-4-hydroxymandelonitrile = 4-hydroxybenzaldehyde + hydrogen cyanide
Left side:
- (S)-4-hydroxymandelonitrile: CHEBI:16660; formula C8H7NO2, charge 0; SMILES N#C[C@@H](O)c1ccc(O)cc1
Right side:
- 4-hydroxybenzaldehyde: CHEBI:17597; formula C7H6O2, charge 0; SMILES O=Cc1ccc(O)cc1
- hydrogen cyanide: CHEBI:18407; formula CHN, charge 0; SMILES C#N
Reaction SMILES (left to right): N#C[C@@H](O)C1=CC=C(O)C=C1>>[H]C(=O)C1=CC=C(O)C=C1.C#N
Status: approved, chemically balanced.
Gene Ontology function: GO:0050419 hydroxymandelonitrile lyase activity
Cross-references: MetaCyc HYDROXYMANDELONITRILE-LYASE-RXN; KEGG R02676

Enzymes curated in Swiss-Prot (1 proteins, 1 organisms):
- Sorghum bicolor (Sorghum) (Sorghum vulgare): P-(S)-hydroxymandelonitrile lyase (P52708)

Literature: PMID:12356304
